Regulon: Mce2R regulon
Species: Rhodococcus sp. RHA1
Database: RegPrecise 3
Biological process: Fatty acid metabolism
Regulator family: GntR/Others
Regulator locus tag: RHA1_ro01046
Regulog: Mce2R - Nocardiaceae
Regulator type: Transcription factor
Size: 2 genes in 1 operons
Method: comparative genomics reconstruction; positions are relative to the first gene's start codon

Regulated operons:
Operon mce2R-fah
  Site: TGCACTGGTAAGACCACTTGA at -48 (score 5.8)
  mce2R (RHA1_ro01046): Transcriptional regulator, GntR family
  fah (RHA1_ro01047): Fatty acid hydroxylase FAH1P
